Drug: Pralmorelin dihydrochloride (USAN)
KEGG drug D02040
Also called: Pralmorelin hydrochloride (JAN); GHRP (TN)

## Properties
  Formula: C45H55N9O6. 2HCl
  Exact mass: 889.3809
  Mol weight: 890.89

## Efficacy
  Diagnostic

## Targets
  GHSR

## Pathways of the targets
  Neuroactive ligand-receptor interaction (hsa04080)

## Classification
  Therapeutic category of drugs in Japan > 7  Agents not mainly for therapeutic purpose > 72  Intracorporeal diagnostic agents > 722  Various function testing reagents > 7223  Diagnostic reagents for endocrine function
  Target-based classification of drugs > G Protein-coupled receptors > Rhodopsin family > Ghrelin > GHSR
  New drug approvals in Japan [br08318.html] > Drugs with new active ingredients

## Comment
  growth hormone release-stimulating peptide
  Therapeutic category: 7223
  Product: D02040<JP>

## Cross-references
  CAS: 158827-34-0
  PubChem: 7849102
  LigandBox: D02040
  NIKKAJI: J2.025.836E
